Regulon: T-box(Trp) regulon
Species: Clostridium phytofermentans ISDg
Database: RegPrecise 3
Biological process: Amino acid metabolism
Effector: Trp-tRNA
Regulator family: RF00230
Regulog: T-box(Trp) - Clostridiaceae
Regulator type: RNA regulatory element
Size: 2 genes in 2 operons
Method: comparative genomics reconstruction; positions are relative to the first gene's start codon

Regulated operons:
Operon trpS
  Element: AGATAAACCGATGAT... at -326 (score 108.9)
  trpS: Tryptophanyl-tRNA synthetase (EC 6.1.1.2) ## proteobacterial type
Operon trpB2
  Element: TTTAAAACCGTTGAC... at -446 (score 85.2)
  trpB2: Tryptophan synthase beta chain like (EC 4.2.1.20)
